Data on one enzyme class from the literature (BRENDA) (part 3 of 6)
Reaction: CnHmCO-C3O3H7 + H2O = CnHmCO2H + glycerol

Wang, Y.; Chanda, P.; Jones, P.G.; Kennedy, J.D. A fluorescence-based assay for monoacylglycerol lipase compatible with inhibitor screening (2008), Assay Drug Dev. Technol., 6, 387-393.
Organisms: Homo sapiens
Substrates and products: 7-hydroxycoumarinyl arachidonate -> arachidonic acid + 7-hydroxycoumarin
Activators (+): bovine serum albumin (MAGL activity increases with increasing concentration up to 1%); dimethyl sulfoxide concentrations up to 10% of the final assay volume have no effect on MAGL activity, the inclusion of dimethyl sulfoxide in the assay can increase the solubility of hydrophobic compounds
Inhibitors (-): URB754 does not inhibit MAGL activity at concentrations up to 0.100 mM. Assay buffer alone or heat-denatured MAGL protein has no significant activity against 7-hydroxycoumarinyl-arachidonate; N-arachidonyl maleimide (potent irreversible inhibitor of MAGL, inhibits in a dose-dependent manner); URB602 (specific inhibitor of MAGL, inhibits in a dose-dependent manner)
IC50: 0.000155 mM for N-arachidonyl maleimide (in 50 mM HEPES buffer, pH 8, 1 mM EDTA, and 10% dimethyl sulfoxide at 25°C for 60 min); 0.0031 mM for URB602 (in 50 mM HEPES buffer, pH 8, 1 mM EDTA, and 10% dimethyl sulfoxide at 25°C for 60 min)
KM: 0.0098 mM for 7-hydroxycoumarinyl arachidonate (at pH 8 and 25°C, in 10% dimethyl sulfoxide)
Subunits: x * 33000, MAGL-His6 protein, SDS-PAGE
Molecular weight: 33000 Da (x * 33000, MAGL-His6 protein, SDS-PAGE)
pH range: 8-10 (activity peak of 7-hydroxycoumarinyl-arachidonate hydrolysis by MAGL)
Cloning: into vector pColdII with a His6 tag at the N-terminus. Expression in Escherichia coli BL21 (DE3) competent cells
Purification: MAGL-His6 protein purified on nickel-nitrilotriacetic acid column, more than 90% pure

Magrioti, V.; Naxakis, G.; Hadjipavlou-Litina, D.; Makriyannis, A.; Kokotos, G. A novel monoacylglycerol lipase inhibitor with analgesic and anti-inflammatory activity (2008), Bioorg. Med. Chem. Lett., 18, 5424-5427.
Organisms: Rattus norvegicus
Substrates and products: 2-arachidonoylglycerol + H2O -> arachidonic acid + glycerol
Inhibitors (-): (2R,9Z)-octadec-9-ene-1,2-diamine dihydrochloride (inhibits by 42.2%); (2S)-6-[4-(hexyloxy)phenyl]hexane-1,2-diamine (exhibits weak inhibitory activity (25.9%)); (2S,9Z)-octadec-9-ene-1,2-diamine (selectively inhibits MGL by 49.9%. The presence of a long monounsaturated chain corresponding to oleic acid is a key requirement for the selective inhibition of MGL); (R)-2-aminohexadecanol (inhibits by 30%); (S)-2-aminohexadecanol (inhibits by 31.5%); 1,2-diaminohexadecane (inhibits by 30.3%); (2S)-6-phenylhexane-1,2-diamine and (2S,9Z)-2-aminooctadec-9-enamide show no inhibition; N-(2-hydroxyethyl)-2-oxopentadecanamide (exhibits weak inhibitory activity (27.5%) and no selectivity towards MGL)
Ki: 0.0218 mM for (2S,9Z)-octadec-9-ene-1,2-diamine; 0.039 mM for (2R,9Z)-octadec-9-ene-1,2-diamine dihydrochloride; 0.0587 mM for 1,2-diaminohexadecane
Source tissue: brain
Purification: partially purified
Application: drug development (selective inhibitors of MGL may be valuable novel agents for the treatment of inflammatory pain. (2S,9Z)-octadec-9-ene-1,2-diamine is a selective inhibitor of MGL activity with in vivo analgesic and anti-inflammatory properties)

King, A.R.; Lodola, A.; Carmi, C.; Fu, J.; Mor, M.; Piomelli, D. A critical cysteine residue in monoacylglycerol lipase is targeted by a new class of isothiazolinone-based enzyme inhibitors (2009), Br. J. Pharmacol., 157, 974-983.
Organisms: Rattus norvegicus
Substrates and products: 2-oleoylglycerol + H2O -> oleic acid + glycerol (Cys208 plays an important role in MGL function)
Inhibitors (-): (5E)-5-(3-methylbutylidene)-2-thioxo-1,3-thiazolidin-4-one (weak inhibitory effect); 2-methyl-4-isothiazolin-3-one; 2-octyl-4-isothiazolin-3-one (octhilinone, inhibits purified recombinant MGL through a partially reversible mechanism that involves a specific interaction with cysteine 208); 2-octyl-benzo[d]isothiazol-3-one; 2-oleoyl-4-isothiazolin-3-one; 3-methoxy-N-phenyl-1,2,4-thiadiazol-5-amine (weak inhibitory effect); 3-methoxy-N-phenyl-1,2,4-thiadiazol-5-amine and 3-propoxy-2-benzofuran-1(3H)-one do not inhibit; N-arachidonylmaleimide (inhibitory effect is attributed to the ability of this compound to react with C242 and form a Michael addition product); N-ethylmaleimide
IC50: 0.00003 mM for N-arachidonylmaleimide (wild-type, for 10 min at 37°C, in 50 mM Tris-HCl, pH 8.0, 0.5 mg/ml bovine serum albumin, fatty acid-free); 0.000043 mM for 2-oleoyl-4-isothiazolin-3-one (recombinant purified enzyme, for 10 min at 37°C, in 50 mM Tris-HCl, pH 8.0, 0.5 mg/ml bovine serum albumin, fatty acid-free); 0.000046 mM for N-arachidonylmaleimide (recombinant purified enzyme, for 10 min at 37°C, in 50 mM Tris-HCl, pH 8.0, 0.5 mg/mlL bovine serum albumin, fatty acid-free); 0.000059 mM for 2-octyl-benzo[d]isothiazol-3-one (recombinant purified enzyme, for 10 min at 37°C, in 50 mM Tris-HCl, pH 8.0, 0.5 mg/ml bovine serum albumin, fatty acid-free); 0.000107 mM for N-arachidonylmaleimide (mutant C242G, for 10 min at 37°C, in 50 mM Tris-HCl, pH 8.0, 0.5 mg/ml bovine serum albumin, fatty acid-free); 0.000151 mM for 2-octyl-4-isothiazolin-3-one (wild-type, for 10 min at 37°C, in 50 mM Tris-HCl, pH 8.0, 0.5 mg/ml bovine serum albumin, fatty acid-free); 0.000239 mM for 2-methyl-4-isothiazolin-3-one (recombinant purified enzyme, for 10 min at 37°C, in 50 mM Tris-HCl, pH 8.0, 0.5 mg/ml bovine serum albumin, fatty acid-free); 0.000442 mM for N-arachidonylmaleimide (mutant C201G, for 10 min at 37°C, in 50 mM Tris-HCl, pH 8.0, 0.5 mg/ml bovine serum albumin, fatty acid-free); 0.000722 mM for 2-octyl-4-isothiazolin-3-one (mutant C208G, for 10 min at 37°C, in 50 mM Tris-HCl, pH 8.0, 0.5 mg/ml bovine serum albumin, fatty acid-free); 0.0027 mM for N-ethylmaleimide (recombinant purified enzyme, for 10 min at 37°C, in 50 mM Tris-HCl, pH 8.0, 0.5 mg/ml bovine serum albumin, fatty acid-free); 0.02 mM for (5E)-5-(3-methylbutylidene)-2-thioxo-1,3-thiazolidin-4-one (recombinant purified enzyme, for 10 min at 37°C, in 50 mM Tris-HCl, pH 8.0, 0.5 mg/ml bovine serum albumin, fatty acid-free); 0.028 mM for 3-methoxy-N-phenyl-1,2,4-thiadiazol-5-amine (recombinant purified enzyme, for 10 min at 37°C, in 50 mM Tris-HCl, pH 8.0, 0.5 mg/ml bovine serum albumin, fatty acid-free)
KM: 0.098 mM for 2-oleoylglycerol (mutant C242G); 0.115 mM for 2-oleoylglycerol (wild-type)
Variants: C201G (causes significant decreases in enzyme activity, albeit smaller than that produced by mutant C242G. Inhibitory potency of N-arachidonylmaleimide is selectively decreased); C208G (causes significant decreases in enzyme activity, albeit smaller than that produced by mutant C242G. Inhibitory potency of octhilinone is selectively decreased. Has no effect on the inhibitory potency of N-arachidonylmaleimide); C242G (produces a striking reduction in MGL activity, due to a decrease in maximal reaction velocity rather than a change in Michaelis constant. Inhibitory potency of N-arachidonylmaleimide is selectively decreased); C301G (has no effect on MGL activity); C32G (has no effect on MGL activity); C55G (has no effect on MGL activity)
Cloning: full-length cDNA subcloned into the pEF15b vector containing an N-terminal histidine tag and transformed in Escherichia coli DH5alpha. Positive clones expressed in Escherichia coli Rosetta 2(De3)pLysS cells. Expression of wild-type and mutants in HeLa cells
Purification: by gel filtration

King, A.R.; Dotsey, E.Y.; Lodola, A.; Jung, K.M.; Ghomian, A.; Qiu, Y.; Fu, J.; Mor, M.; Piomelli, D. Discovery of potent and reversible monoacylglycerol lipase inhibitors (2009), Chem. Biol., 16, 1045-1052.
Organisms: Rattus norvegicus
Substrates and products: 2-arachidonoylglycerol + H2O -> arachidonic acid + glycerol; 2-oleoylglycerol + H2O -> oleic acid + glycerol
Inhibitors (-): celastrol (inhibits MGL activity, albeit less potently than pristimerin); dihydrocelastrol (inhibits MGL activity, albeit less potently than pristimerin); dihydrocelastryl diacetate (inhibits MGL activity, albeit less potently than pristimerin); euphol (inhibits MGL activity with high potency. Blocks MGL activity through a reversible and noncompetitive mechanism, which is apparently identical to that of pristimerin); pristimerin (inhibits MGL activity with high potency. Addition to purified MGL produces an almost immediate blockade of MGL activity. Inhibits MGL through a mechanism that is rapid, reversible, and noncompetitive); pristimerol (inhibits MGL activity, albeit less potently than pristimerin)
IC50: 0.000093 mM for pristimerin (purified MGL, at pH 7.5, 37°C); 0.000315 mM for euphol (purified MG, at pH 7.5, 37°CL); 0.000398 mM for pristimerin (nonpurified MGL, at pH 7.5, 37°C); 0.000882 mM for euphol (nonpurified MGL, at pH 7.5, 37°C); 0.0016 mM for celastrol (purified MGL, at pH 7.5, 37°C); 0.004 mM for pristimerol (purified MGL, at pH 7.5, 37°C); 0.015 mM for dihydrocelastrol (purified MGL, at pH 7.5, 37°C); 0.015 mM for dihydrocelastryl diacetate (purified MGL, at pH 7.5, 37°C)
KM: 0.000014 mM for 2-oleoylglycerol (in the presence of 0.0005 mM pristimerin, at pH 7.5, 37°C); 0.000024 mM for 2-oleoylglycerol (in the presence of 0.0003 mM pristimerin, at pH 7.5, 37°C); 0.000027 mM for 2-oleoylglycerol (in the presence of 0.0001 mM pristimerin, at pH 7.5, 37°C); 0.000028 mM for 2-oleoylglycerol (in the presence of vehicle (0.1% DMSO), at pH 7.5, 37°C)
Source tissue: brain (MGL is localized to axon terminals throughout the brain); embryo (day 18-20); neuron
Cloning: HeLa cells transiently transfected with pEF6 vector containing full-length ABHD6 or ABHD12

Labar, G.; Bauvois, C.; Borel, F.; Ferrer, J.L.; Wouters, J.; Lambert, D.M. Crystal structure of the human monoacylglycerol lipase, a key actor in endocannabinoid signaling (2010), ChemBioChem, 11, 218-227.
Organisms: Homo sapiens
Substrates and products: 2-arachidonoylglycerol + H2O -> arachidonic acid + glycerol (2-arachidonoylglycerol is bound in the tetrahedral intermediate state to Ser122); 2-oleoylglycerol + H2O -> oleic acid + glycerol
Inhibitors (-): JZL184 (is more potent than LY2183240. The p-nitrophenyl group fits better in the MAGL cavity than the corresponding substituent of LY2183240); LY2183240 (is less potent than JZL184); N-arachidonylmaleimide (Cys201 is the crucial residue in MAGL inhibition by N-arachidonylmaleimide)
IC50: 5.38 mM for N-arachidonylmaleimide (mutant C201A, at 37°C for 10 min, pH 8.0, in 50 mM Tris buffer); 6.11 mM for N-arachidonylmaleimide (mutant C242A, at 37°C for 10 min, pH 8.0, in 50 mM Tris buffer); 6.27 mM for N-arachidonylmaleimide (wild-type, at 37°C for 10 min, pH 8.0, in 50 mM Tris buffer); 6.48 mM for N-arachidonylmaleimide (mutant C208A/C242A, at 37°C for 10 min, pH 8.0, in 50 mM Tris buffer); 6.64 mM for N-arachidonylmaleimide (mutant C208A, at 37°C for 10 min, pH 8.0, in 50 mM Tris buffer)
Function: physiological function (key actor in endocannabinoid signaling)
Variants: C201A (substantial decrease in the inhibitory potential); C201A/C208A/C242A (no significant inhibition by N-arachidonylmaleimide); C208A (increase in the inhibiting power of N-arachidonylmaleimide); C208A/C242A (increase in the inhibiting power of N-arachidonylmaleimide); C242A (very slight decrease in N-arachidonylmaleimide inhibitory potency)
Subunits: dimer (mass spectrometry)
Storage: -80°C, 50 mM Tris buffer, 200 mM NaCl, 0.1% lauryl dimethylamine N-oxide, pH 9.5
Crystal structure: by the hanging drop method and under oil crystallization, native enzyme or selenomethionyl derivative, at 2.2 A resolution. Belongs to I222 space group, with two molecules per asymmetric unit. Docking of 2-arachidonoylglycerol highlights a hydrophobic and a hydrophilic cavity that accommodate the lipid into the catalytic site
Cloning: wild-type and mutants expressed in the Escherichia coli Rosetta strain
Purification: by a combination of streptactin and ion metal affinity chromatography
Application: drug development (structure of MAGL paves the way for future medicinal chemistry works aimed at the design of new drugs exploiting 2-arachidonoylglycerol transmission. MAGL is a hot therapeutic target, because the design of selective and potent inhibitors can provide unique tools to interfere with 2-arachidonoylglycerol degradation and to finely modulate the endocannabinoid signal)

Vandevoorde, S. Overview of the chemical families of fatty acid amide hydrolase and monoacylglycerol lipase inhibitors (2008), Curr. Top. Med. Chem., 8, 247-267.
Organisms: Homo sapiens, Mus musculus, Rattus norvegicus
Substrates and products: 2-arachidonoylglycerol + H2O -> arachidonic acid + glycerol [Rattus norvegicus]
Inhibitors (-): 6-methyl-2-[(4-methylphenyl)amino]-4H-3,1-benzoxazin-4-one (URB754, inhibition of brain MAGL expressed in HeLa cells, no inhibition of membrane-bound MAGL. Is not selective for MAGL) [Rattus norvegicus]; alpha-methyl-1-arachidonoyl glycerol (compound O-1428, inhibits both cytosolic and membrane-bound MAGL) [Rattus norvegicus]; chlorpyrifos oxon (is not selective for MAGL) [Rattus norvegicus]; ethyl octylphosphonofluoridate (is not selective for MAGL) [Rattus norvegicus]; isopropyl dodecylfluorophosphonate (is not selective for MAGL) [Rattus norvegicus]; methyl octylphosphonofluoridate (is not selective for MAGL) [Rattus norvegicus]; is not inhibited by 1 mM N-arachidonylsuccinimide [Rattus norvegicus]; N-arachidonylmaleimide (inhibits membrane-bound MAGL selectively) [Rattus norvegicus]; S-nonylbenzodioxaphosphorin oxide (is not selective for MAGL) [Rattus norvegicus]; [1,1'-biphenyl]-3-yl-carbamic acid, cyclohexyl ester (URB602, noncompetetive selective inhibitor) [Rattus norvegicus]
IC50: 0.00000031 mM for S-nonylbenzodioxaphosphorin oxide (cytosolic MAGL) [Rattus norvegicus]; 0.00000076 mM for isopropyl dodecylfluorophosphonate (cytosolic MAGL) [Rattus norvegicus]; 0.000003 mM for ethyl octylphosphonofluoridate (cytosolic MAGL) [Rattus norvegicus]; 0.000003 mM for methyl octylphosphonofluoridate (cytosolic MAGL) [Rattus norvegicus]; 0.000034 mM for chlorpyrifos oxon (cytosolic MAGL) [Rattus norvegicus]; 0.00014 mM for N-arachidonylmaleimide (membrane-bound MAGL) [Rattus norvegicus]; 0.0002 mM for 6-methyl-2-[(4-methylphenyl)amino]-4H-3,1-benzoxazin-4-one (MAGL expressed in HeLa cells) [Rattus norvegicus]; 0.01 mM for alpha-methyl-1-arachidonoyl glycerol (cytosolic MAGL) [Rattus norvegicus]; 0.015 mM for alpha-methyl-1-arachidonoyl glycerol (cytosolic MAGL) [Rattus norvegicus]; 0.028 mM for [1,1'-biphenyl]-3-yl-carbamic acid, cyclohexyl ester (cytosolic MAGL) [Rattus norvegicus]; 0.071 mM for alpha-methyl-1-arachidonoyl glycerol (membrane-bound MAGL) [Rattus norvegicus]; 0.075 mM for [1,1'-biphenyl]-3-yl-carbamic acid, cyclohexyl ester (MAGL expressed in HeLa cells) [Rattus norvegicus]
Localisation: cytosol [Rattus norvegicus]; membrane [Rattus norvegicus]
Source tissue: brain [Rattus norvegicus]; cerebellum [Rattus norvegicus]; Bv-2 cells do not express MAGL mRNA [Mus musculus]
Cloning: expressed in HeLa cells [Rattus norvegicus]

Bowman, A.L.; Makriyannis, A. Refined homology model of monoacylglycerol lipase: toward a selective inhibitor (2009), J. Comput. Aided Mol. Des., 23, 799-806.
Organisms: Homo sapiens
Substrates and products: 2-arachidonoylglycerol + H2O -> arachidonic acid + glycerol (the MGL binding site is a single hydrophobic channel, consisting of an L-shaped main channel with a sub-pocket at the turn. The catalytic S122 of MGL is positioned at the bottom of a single channel)
Inhibitors (-): 5-[(biphenyl-4-yl)methyl]-N,N-dimethyl-2H-tetrazole-2-carboxamide (AM6701, conforms to the L shape of the binding site, contacts with the binding site are similar to those seen with the 2-arachidonoylglycerol docking pose. The close contacts with A164 and K165 are lost as the subpocket is not occupied. Instead the biphenyl moiety, which extends further up the binding pocket, makes additional contacts with A156, T157 and K160, thus AM6701 is a non-selective inhibitor); JZL184 (MGL-selective inhibitor, represents a ligand with increased steric bulk over AM6701 and 2-arachidonoylglycerol. Extra bulk fills the binding site more completely and one 1,3-benzodioxole moiety makes additional contacts with the lid region of MGL. There is also a weak hydrogen bond from N195 to the p-nitro substituent)
Application: drug development (potent MGL inhibitors with selectivity over FAAH may be realized by exploiting structural difference as well as the binding sub-pocket, increased volume around the catalytic site, and potential hydrogen-bonding opportunities)

Feledziak, M.; Michaux, C.; Urbach, A.; Labar, G.; Muccioli, G.G.; Lambert, D.M.; Marchand-Brynaert, J. beta-Lactams derived from a carbapenem chiron are selective inhibitors of human fatty acid amide hydrolase versus human monoacylglycerol lipase (2009), J. Med. Chem., 52, 7054-7068.
Organisms: Homo sapiens
Substrates and products: 2-oleoylglycerol + H2O -> oleic acid + glycerol
Inhibitors (-): (3S)-3-[1(R)-(biphenylacetyloxy)-ethyl]-azetidin-2-one (16% inhibition, with 0.1 mM of inhibitor, at 37°C for 10 min, in 10 mM Tris-HCl buffer, 1 mM EDTA, 0.1% (w/v) bovine serum albumin, pH 8.0); 1-(3-phenylpropanoyl)-(3R,4R)-3-[1(R)-(3-phenylpropanoyloxy)-ethyl]-4-(acetoxy)-azetidin-2-one (100% inhibition, with 0.1 mM of inhibitor, at 37°C for 10 min, in 10 mM Tris-HCl buffer, 1 mM EDTA, 0.1% (w/v) bovine serum albumin, pH 8.0); 1-(3-phenylpropanoyl)-(3R,4R)-3-[1(R)-(4-phenylbutanoyloxy)-ethyl]-4-(acetoxy)-azetidin-2-one (100% inhibition, with 0.1 mM of inhibitor, at 37°C for 10 min, in 10 mM Tris-HCl buffer, 1 mM EDTA, 0.1% (w/v) bovine serum albumin, pH 8.0); 1-(3-phenylpropanoyl)-(3R,4R)-3-[1(R)-(biphenylacetyloxy)-ethyl]-4-(acetoxy)-azetidin-2-one (100% inhibition, with 0.1 mM of inhibitor, at 37°C for 10 min, in 10 mM Tris-HCl buffer, 1 mM EDTA, 0.1% (w/v) bovine serum albumin, pH 8.0; 66% inhibition, with 0.1 mM of inhibitor, at 37°C for 10 min, in 10 mM Tris-HCl buffer, 1 mM EDTA, 0.1% (w/v) bovine serum albumin, pH 8.0); 1-(3-phenylpropanoyl)-(3S)-3-[1(R)-(3-phenylpropanoyloxy)-ethyl]-azetidin-2-one (100% inhibition, with 0.1 mM of inhibitor, at 37°C for 10 min, in 10 mM Tris-HCl buffer, 1 mM EDTA, 0.1% (w/v) bovine serum albumin, pH 8.0); 1-(3-phenylpropanoyl)-(3S)-3-[1(R)-(4-phenylbutanoyloxy)-ethyl]-azetidin-2-one (100% inhibition, with 0.1 mM of inhibitor, at 37°C for 10 min, in 10 mM Tris-HCl buffer, 1 mM EDTA, 0.1% (w/v) bovine serum albumin, pH 8.0); 1-(3-phenylpropanoyl)-(3S)-3-[1(R)-(5-phenylpentanoyloxy)-ethyl]-azetidin-2-one (100% inhibition, with 0.1 mM of inhibitor, at 37°C for 10 min, in 10 mM Tris-HCl buffer, 1 mM EDTA, 0.1% (w/v) bovine serum albumin, pH 8.0); 1-(3-phenylpropanoyl)-(3S)-3-[1(R)-(biphenylacetyloxy)-ethyl]-azetidin-2-one (31% inhibition, with 0.1 mM of inhibitor, at 37°C for 10 min, in 10 mM Tris-HCl buffer, 1 mM EDTA, 0.1% (w/v) bovine serum albumin, pH 8.0); 1-(4-phenylbutanoyl)-(3R,4R)-3-[1(R)-(4-phenylbutanoyloxy)-ethyl]-4-(acetoxy)-azetidin-2-one (100% inhibition, with 0.1 mM of inhibitor, at 37°C for 10 min, in 10 mM Tris-HCl buffer, 1 mM EDTA, 0.1% (w/v) bovine serum albumin, pH 8.0); 1-(4-phenylbutanoyl)-(3R,4R)-3-[1(R)-hydroxyethyl]-4-(acetoxy)-azetidin-2-one (61% inhibition, with 0.1 mM of inhibitor, at 37°C for 10 min, in 10 mM Tris-HCl buffer, 1 mM EDTA, 0.1% (w/v) bovine serum albumin, pH 8.0); 1-(4-phenylbutanoyl)-(3S)-3-[1(R)-(3-phenylpropanoyloxy)-ethyl]-azetidin-2-one (54% inhibition, with 0.1 mM of inhibitor, at 37°C for 10 min, in 10 mM Tris-HCl buffer, 1 mM EDTA, 0.1% (w/v) bovine serum albumin, pH 8.0); 1-(4-phenylbutanoyl)-(3S)-3-[1(R)-(4-phenylbutanoyloxy)-ethyl]-azetidin-2-one (100% inhibition, with 0.1 mM of inhibitor, at 37°C for 10 min, in 10 mM Tris-HCl buffer, 1 mM EDTA, 0.1% (w/v) bovine serum albumin, pH 8.0); 1-(4-phenylbutanoyl)-(3S)-3-[1(R)-(5-phenylpentanoyloxy)-ethyl]-azetidin-2-one (59% inhibition, with 0.1 mM of inhibitor, at 37°C for 10 min, in 10 mM Tris-HCl buffer, 1 mM EDTA, 0.1% (w/v) bovine serum albumin, pH 8.0); 1-(5-phenylpentanoyl)-(3S)-3-[1(R)-(4-phenylbutanoyloxy)-ethyl]-azetidin-2-one (39% inhibition, with 0.1 mM of inhibitor, at 37°C for 10 min, in 10 mM Tris-HCl buffer, 1 mM EDTA, 0.1% (w/v) bovine serum albumin, pH 8.0); 1-(5-phenylpentanoyl)-(3S)-3-[1(R)-(biphenylacetyloxy)-ethyl]-azetidin-2-one (25% inhibition, with 0.1 mM of inhibitor, at 37°C for 10 min, in 10 mM Tris-HCl buffer, 1 mM EDTA, 0.1% (w/v) bovine serum albumin, pH 8.0); 1-(hexa-5-enoyl)-(3S)-3-[1(R)-(4-phenylbutanoyloxy)-ethyl]-azetidin-2-one (85% inhibition, with 0.1 mM of inhibitor, at 37°C for 10 min, in 10 mM Tris-HCl buffer, 1 mM EDTA, 0.1% (w/v) bovine serum albumin, pH 8.0); 1-(hexa-5-enoyl)-(3S)-3-[1(R)-(biphenylacetyloxy)-ethyl]-azetidin-2-one (67% inhibition, with 0.1 mM of inhibitor, at 37°C for 10 min, in 10 mM Tris-HCl buffer, 1 mM EDTA, 0.1% (w/v) bovine serum albumin, pH 8.0); 1-(pent-4-enoyl)-(3R,4R)-3-[1(R)-(pent-4-enoyloxy)-ethyl]-4-(acetoxy)-azetidin-2-one (99% inhibition, with 0.1 mM of inhibitor, at 37°C for 10 min, in 10 mM Tris-HCl buffer, 1 mM EDTA, 0.1% (w/v) bovine serum albumin, pH 8.0)
Inhibitors (-): 1-(pent-4-enoyl)-(3R,4R)-3-[1(R)-hydroxyethyl]-4-(acetoxy)-azetidin-2-one (16% inhibition, with 0.1 mM of inhibitor, at 37°C for 10 min, in 10 mM Tris-HCl buffer, 1 mM EDTA, 0.1% (w/v) bovine serum albumin, pH 8.0; 8% inhibition, with 0.1 mM of inhibitor, at 37°C for 10 min, in 10 mM Tris-HCl buffer, 1 mM EDTA, 0.1% (w/v) bovine serum albumin, pH 8.0); 1-(pent-4-enoyl)-(3S)-3-[1(R)-(4-phenylbutanoyloxy)-ethyl]-azetidin-2-one (89% inhibition, with 0.1 mM of inhibitor, at 37°C for 10 min, in 10 mM Tris-HCl buffer, 1 mM EDTA, 0.1% (w/v) bovine serum albumin, pH 8.0); 1-(pent-4-enoyl)-(3S)-3-[1(R)-(biphenylacetyloxy)-ethyl]-azetidin-2-one (91% inhibition, with 0.1 mM of inhibitor, at 37°C for 10 min, in 10 mM Tris-HCl buffer, 1 mM EDTA, 0.1% (w/v) bovine serum albumin, pH 8.0); 1-(pent-4-enoyl)-(3S)-3-[1(R)-(hexa-5-enoyloxy)-ethyl]-azetidin-2-one (8% inhibition, with 0.1 mM of inhibitor, at 37°C for 10 min, in 10 mM Tris-HCl buffer, 1 mM EDTA, 0.1% (w/v) bovine serum albumin, pH 8.0); 1-(pent-4-enoyl)-(3S)-3-[1(R)-(pent-4-enoyloxy)-ethyl]-azetidin-2-one (99% inhibition, with 0.1 mM of inhibitor, at 37°C for 10 min, in 10 mM Tris-HCl buffer, 1 mM EDTA, 0.1% (w/v) bovine serum albumin, pH 8.0); 1-(pent-4-enoyl)-(3S)-3-[1(R)-hydroxyethyl]-azetidin-2-one (89% inhibition, with 0.1 mM of inhibitor, at 37°C for 10 min, in 10 mM Tris-HCl buffer, 1 mM EDTA, 0.1% (w/v) bovine serum albumin, pH 8.0); 1-(4-phenylbutanoyl)-(3S)-3-[1(R)-hydroxyethyl]-azetidin-2-one, 1-(5-phenylpentanoyl)-(3S)-3-[1(R)-hydroxyethyl]-azetidin-2-one, 1-(hexa-5-enoyl)-(3S)-3-[1(R)-hydroxyethyl]-azetidin-2-one and 1-(4-phenylbutanoyl)-(3S)-3-[1(R)-(biphenylacetyloxy)-ethyl]-azetidin-2-one do not inhibit
IC50: 0.00184 mM for 1-(pent-4-enoyl)-(3S)-3-[1(R)-(biphenylacetyloxy)-ethyl]-azetidin-2-one (at 37°C for 10 min, in 10 mM Tris-HCl buffer, 1 mM EDTA, 0.1% (w/v) bovine serum albumin, pH 8.0); 0.00406 mM for 1-(pent-4-enoyl)-(3S)-3-[1(R)-(4-phenylbutanoyloxy)-ethyl]-azetidin-2-one (at 37°C for 10 min, in 10 mM Tris-HCl buffer, 1 mM EDTA, 0.1% (w/v) bovine serum albumin, pH 8.0); 0.00472 mM for 1-(pent-4-enoyl)-(3S)-3-[1(R)-(hexa-5-enoyloxy)-ethyl]-azetidin-2-one (at 37°C for 10 min, in 10 mM Tris-HCl buffer, 1 mM EDTA, 0.1% (w/v) bovine serum albumin, pH 8.0); 0.00851 mM for 1-(hexa-5-enoyl)-(3S)-3-[1(R)-(4-phenylbutanoyloxy)-ethyl]-azetidin-2-one (at 37°C for 10 min, in 10 mM Tris-HCl buffer, 1 mM EDTA, 0.1% (w/v) bovine serum albumin, pH 8.0); 0.0146 mM for 1-(hexa-5-enoyl)-(3S)-3-[1(R)-(biphenylacetyloxy)-ethyl]-azetidin-2-one (at 37°C for 10 min, in 10 mM Tris-HCl buffer, 1 mM EDTA, 0.1% (w/v) bovine serum albumin, pH 8.0); 0.0233 mM for 1-(pent-4-enoyl)-(3S)-3-[1(R)-(pent-4-enoyloxy)-ethyl]-azetidin-2-one (at 37°C for 10 min, in 10 mM Tris-HCl buffer, 1 mM EDTA, 0.1% (w/v) bovine serum albumin, pH 8.0); 0.133 mM for 1-(pent-4-enoyl)-(3R,4R)-3-[1(R)-(pent-4-enoyloxy)-ethyl]-4-(acetoxy)-azetidin-2-one (at 37°C for 10 min, in 10 mM Tris-HCl buffer, 1 mM EDTA, 0.1% (w/v) bovine serum albumin, pH 8.0)

Heier, C.; Taschler, U.; Rengachari, S.; Oberer, M.; Wolinski, H.; Natter, K.; Kohlwein, S.D.; Leber, R.; Zimmermann, R. Identification of Yju3p as functional orthologue of mammalian monoglyceride lipase in the yeast Saccharomyces cerevisiae (2010), Biochim. Biophys. Acta, 1801, 1063-1071.
Organisms: Saccharomyces cerevisiae
Substrates and products: 2-monooleoylglycerol + H2O -> oleic acid + glycerol; rac-1(3)-oleoylglycerol + H2O -> oleate + glycerol
Function: malfunction (Yju3p deficiency causes monoacylglycerol accumulation in vitro); physiological function (Yju3p is required for efficient degradation of monoacylglycerol in yeast)
Localisation: lipid droplet; membrane
Cloning: expressed in Escherichia coli BL21(DE3) cells
Purification: HisTrap column chromatography, gel filtration

Bjoerklund, E.; Noren, E.; Nilsson, J.; Fowler, C.J. Inhibition of monoacylglycerol lipase by troglitazone, N-arachidonoyl dopamine and the irreversible inhibitor JZL184: comparison of two different assays (2010), Br. J. Pharmacol., 161, 1512-1526.
Organisms: Homo sapiens, Rattus norvegicus
Substrates and products: 2-oleoylglycerol + H2O -> oleic acid + glycerol [Rattus norvegicus]; 4-nitrophenyl acetate + H2O -> 4-nitrophenol + acetate [Homo sapiens]
Inhibitors (-): 15-deoxy-DELTA12,14-prostaglandin J2 [Homo sapiens, Rattus norvegicus]; AM404 [Homo sapiens, Rattus norvegicus]; CAY 10415 [Homo sapiens, Rattus norvegicus]; CAY 10514 [Homo sapiens, Rattus norvegicus]; ciglitazone [Homo sapiens, Rattus norvegicus]; CP55,940 [Homo sapiens, Rattus norvegicus]; JZL184 (time-dependent inhibitor) [Homo sapiens, Rattus norvegicus]; N-arachidonoyl dopamine [Homo sapiens, Rattus norvegicus]; rosiglitazone [Homo sapiens, Rattus norvegicus]; troglitazone [Homo sapiens, Rattus norvegicus]
IC50: 0.00041 mM for troglitazone (pH and temperature not specified in the publication) [Rattus norvegicus]; 0.00078 mM for N-arachidonoyl dopamine (pH and temperature not specified in the publication) [Homo sapiens]; 0.0011 mM for troglitazone (pH and temperature not specified in the publication) [Homo sapiens]; 0.0031 mM for AM404 (pH and temperature not specified in the publication) [Homo sapiens]; 0.0049 mM for CP55,940 (pH and temperature not specified in the publication) [Homo sapiens]
Localisation: cytosol [Rattus norvegicus]
Source tissue: cerebellum [Rattus norvegicus]

Guindon, J.; Guijarro, A.; Piomelli, D.; Hohmann, A.G. Peripheral antinociceptive effects of inhibitors of monoacylglycerol lipase in a rat model of inflammatory pain (2011), Br. J. Pharmacol., 163, 1464-1478.
Organisms: Rattus norvegicus
Substrates and products: 2-arachidonoylglycerol + H2O -> glycerol + arachidonic acid
Inhibitors (-): JZL184 (irreversible inhibitor); URB602 (reversible inhibitor)
Function: malfunction (MGL inhibitors suppress formalin-induced pain through peripheral cannabinoid receptor 1 and cannabinoid receptor 2 receptor mechanisms. MGL inhibition increases paw skin 2-arachidonoylglycerol accumulation to mediate these effects)
Application: medicine (MGL represents a target for the treatment of inflammatory pain)

Nomura, D.K.; Long, J.Z.; Niessen, S.; Hoover, H.S.; Ng, S.W.; Cravatt, B.F. Monoacylglycerol lipase regulates a fatty acid network that promotes cancer pathogenesis (2010), Cell, 140, 49-61.
Organisms: Homo sapiens
Inhibitors (-): JZL184 (irreversible inhibitor); N-arachidonoyl dopamine; troglitazone
Function: malfunction (disruption of MAGL expression and activity impairs cancer pathogenicity. impairments in MAGL-dependent tumor growth are rescued by a high-fat diet, indicating that exogenous sources of fatty acids can contribute to malignancy in cancers lacking MAGL activity); physiological function (monoacylglycerol lipase (MAGL) regulates a fatty acid network that promotes cancer pathogenesis. MAGL, through hydrolysis of monoacylglycerols, controls free fatty acid levels in cancer cells)
Expression: up-regulated (monoacylglycerol lipase is highly expressed in aggressive human cancer cells and primary tumors)
Source tissue: MCF-7 cell; MDA-MB-231 cell; MUM-2B cell; MUM-2C cell; OVCAR-3 cell; SKOV-3 cell

Dhouib, R.; Laval, F.; Carriere, F.; Daffe, M.; Canaan, S. A monoacylglycerol lipase from Mycobacterium smegmatis involved in bacterial cell interaction (2010), J. Bacteriol., 192, 4776-4785.
Organisms: Mycolicibacterium smegmatis, Mycolicibacterium smegmatis mc(2)155 / ATCC 700084
Substrates and products: monomyristin + H2O -> glycerol + myristate [Mycolicibacterium smegmatis, Mycolicibacterium smegmatis mc(2)155 / ATCC 700084]; monoolein + H2O -> glycerol + oleate [Mycolicibacterium smegmatis, Mycolicibacterium smegmatis mc(2)155 / ATCC 700084]; no activity with triacetin, tributyrin, trioctanoin, triolein, dioctanoin, dimyristin, monooctanoin, diolein, and Tween 80 [Mycolicibacterium smegmatis, Mycolicibacterium smegmatis mc(2)155 / ATCC 700084]
Specific activity: 80 µmol/min/mg (recombinant enzyme, using monomyristin as substrate, at 37°C and at pH 8.0 in 2.5 mM Tris-HCl buffer, 150 mM NaCl, and 3 mM sodium taurodeoxycholate) [Mycolicibacterium smegmatis]; 143 µmol/min/mg (recombinant enzyme, using monomyristin as substrate, at 37°C and at pH 8.0 in 2.5 mM Tris-HCl buffer, 150 mM NaCl, and 3 mM sodium taurodeoxycholate) [Mycolicibacterium smegmatis]
Variants: S111A (inactive) [Mycolicibacterium smegmatis]
Subunits: x * 30000, recombinant enzyme, SDS-PAGE [Mycolicibacterium smegmatis]; x * 29882, calculated from amino acid sequence [Mycolicibacterium smegmatis]
Molecular weight: 29882 Da (x * 29882, calculated from amino acid sequence) [Mycolicibacterium smegmatis]; 30000 Da (x * 30000, recombinant enzyme, SDS-PAGE) [Mycolicibacterium smegmatis]
pH optimum: 8 [Mycolicibacterium smegmatis]
pH stability: 4-9 (highly stable from pH 6.5 to 9.0 during 1 h of incubation. The enzyme shows a residual activity of 50% after 1 h of incubation at pH 4.0) [Mycolicibacterium smegmatis]
Cloning: expressed in Escherichia coli Rosetta(DE3)/pLysS cells [Mycolicibacterium smegmatis]
Purification: Ni-NTA column chromatography and Superdex 200 gel filtration [Mycolicibacterium smegmatis]

Bertrand, T.; Auge, F.; Houtmann, J.; Rak, A.; Vallee, F.; Mikol, V.; Berne, P.; Michot, N.; Cheuret, D.; Hoornaert, C.; Mathieu, M. Structural basis for human monoglyceride lipase inhibition (2010), J. Mol. Biol., 396, 663-673.
Organisms: Homo sapiens
Substrates and products: 2-arachidonoylglycerol + H2O -> glycerol + arachidonic acid
Inhibitors (-): JZL184; N-arachidonoylmaleimide; SAR629 (substrate mimic)
Crystal structure: apoenzyme alone or in complex with inhibitor SAR629, in 50 mM MES (pH 6.0) and 40% (v/v) 2-methyl-pentane-2,4-diol, at 4°C
Cloning: expressed in Escherichia coli BL21(DE3) cells
Purification: Ni-Sepharose column chromatography and Superdex 75 gel filtration

Enzyme: EC 3.1.1.23: acylglycerol lipase.
Wang 2008, Names used: MAGL; monoacylglycerol lipase
Magrioti 2008, Protein: SpragueDawley rats
Magrioti 2008, Names used: MGL; monoacylglycerol lipase
King 2009a, Names used: MGL; monoacylglycerol lipase
King 2009b, Protein: Wistar rats
King 2009b, Names used: MGL; monoacylglycerol lipase
Labar 2010, Protein: MGLL (Q99685)
Labar 2010, Names used: MAGL; monoacylglycerol lipase
Vandevoorde 2008, Names used: MAGL [Mus musculus, Homo sapiens, Rattus norvegicus]; monoacylglycerol lipase [Mus musculus, Homo sapiens, Rattus norvegicus]
Bowman 2009, Protein: MGLL (Q99685)
Bowman 2009, Names used: MGL; monoacylglycerol lipase
Feledziak 2009, Names used: MGL; monoacylglycerol lipase
Heier 2010, Names used: MAG hydrolase; MGH; MGL; monoacylglycerol hydrolase; monoglyceride lipase; Yju3p
Bjoerklund 2010, Names used: MGL [Homo sapiens, Rattus norvegicus]; monoacylglycerol lipase [Homo sapiens, Rattus norvegicus]
Guindon 2011, Names used: MGL; monoacylglycerol lipase
Nomura 2010, Names used: MAGL; monoacylglycerol lipase
Dhouib 2010, Names used: monoacylglycerol lipase [Mycolicibacterium smegmatis]; MSMEG_0220 [Mycolicibacterium smegmatis]
Bertrand 2010, Names used: MGL; monoglyceride lipase